B‐catenin promotes the fibroblast‐to‐myofibroblast transition and EMT through the activation of the TGF‐B1/Smad2/3 signalling pathway
Activation of Wnt/β‐catenin signalling is required for TGF‐β/Smad2/3 signalling during myofibroblast proliferation. Liang Xu, et al. J Cell Mol Med. 2017 Aug;21(8):1545-1554. PMC5542906, F6

β‐catenin promotes the fibroblast‐to‐myofibroblast transition and EMT through the activation of the TGF‐β1/Smad2/3 signalling pathway. In general, TGF‐β/Smad2/3 signalling is initiated with TGF‐β‐induced phosphorylation of the cytoplasmic signalling molecules Smad2/3. The phospho‐Smad2/3 (p‐Smad2/3) combines with β‐catenin and translocates to the nucleus, where it will modulate the transcription of several target genes by binding with cyclic AMP‐responsive element‐binding protein (CREB)‐binding protein (CBP) to DNA sequences. Our findings suggest that β‐catenin promote both basal and TGF‐β1‐induced phosphorylation of Smad2/3.

Possible Mus musculus genes, matched automatically to the figure's text: Smad2, Smad3, Ctnnb1
